Automatic matches of the figure's words to Homo sapiens gene names (unchecked): GCLM, GCLC, GPX4, CD44, SLC3A2, SLC1A2, SLC3A1
Automatic matches of the figure's words to Mus musculus gene names (unchecked): Gclm, Gclc, Gpx4, Cd44, Slc3a2, Slc1a2, Slc3a1

Caption: PPI and the co-regulatory network of SLC7A11. (A) SLC7A11-interaction proteins in COAD tissue. The network consists of 11 nodes and 23 edges, the red nodes are involved in the ferroptosis signaling pathway. (B) TF-miRNA co-regulatory network. The network consists of 270 nodes and 397 edges. The nodes in red color are the co-expression genes, the blue nodes represent miRNA, the green nodes represent TFs, and the yellow nodes represent protein.
Paper: SLC7A11, a Potential Therapeutic Target Through Induced Ferroptosis in Colon Adenocarcinoma. Xin Cheng, et al. Front Mol Biosci. 2022;9:889688. PMC9065265, F5
Pathway figure: SLC7A11, a Potential Therapeutic Target Through Induced Ferroptosis in Colon Adenocarcinoma
